Cephalothin
Homo sapiens, Comparative Toxicogenomics Database, MeSH D002512

Cephalothin results in increased expression of protein:
- BAX, TP53 (PMID 15012731)

Interactions in context:
- Cephalothin results in increased cleavage of and results in increased activity of CASP3 protein (PMID 15012731)

Effects on cell and tissue processes:
- Cephalothin results in increased apoptotic process, in Peritoneum, Epithelial Cells (PMID 15012731)
